Regulon: Lysine regulon
Organism: Lactococcus lactis subsp. cremoris SK11
Source: RegPrecise 3
Regulator type: RNA regulatory element
Size: 2 genes in 2 operons
Method: comparative genomics reconstruction; positions are relative to the first gene's start codon
Biological process: Lysine biosynthesis
Effector: Lysine
Regulator family: RF00168
Regulog: Lysine - Streptococcaceae

Regulated operons:
- dapA. Element: AAACAAAATTAGAGG... at -277 (score 67.5). Genes: dapA (LACR_1729): Dihydrodipicolinate synthase (EC 4.2.1.52).
- lysP. Element: ACATCGATAGAGGTC... at -338 (score 99.9). Genes: lysP (LACR_2505): Lysine-specific permease.
